EC 7.5.2.B7: ABC-type nodulation factor transporter (BRENDA)

Protein:
- Bradyrhizobium japonicum [Vazquez 1993]
- biovar viciae; Rhizobium leguminosarum [Vazquez 1993]

Natural substrates and products:
- ATP + H2O + lipo-oligosaccharide/in -> ADP + phosphate + lipo-oligosaccharide/out; Bradyrhizobium japonicum, Rhizobium leguminosarum [Vazquez 1993]

Localisation:
- membrane (integral, NodJ); Bradyrhizobium japonicum, Rhizobium leguminosarum [Vazquez 1993]
- membrane (peripheral, ATP-binding protein, NodI); Bradyrhizobium japonicum, Rhizobium leguminosarum [Vazquez 1993]

Subunits:
- ABC transporter; Bradyrhizobium japonicum, Rhizobium leguminosarum [Vazquez 1993]
- NodI and NodJ, their role concluded from relation to Ec 3.6.3.38; Bradyrhizobium japonicum, Rhizobium leguminosarum [Vazquez 1993]

Molecular weight:
- 27680 Da (NodJ, nucleotide sequence); Rhizobium leguminosarum [Vazquez 1993]
- 28190 Da (NodJ, nucleotide sequence); Bradyrhizobium japonicum [Vazquez 1993]
- 34130 Da (NodI, nucleotide sequence); Bradyrhizobium japonicum [Vazquez 1993]
- 34300 Da (NodI, nucleotide sequence); Rhizobium leguminosarum [Vazquez 1993]

References:
[Vazquez 1993] Vazquez, M.; Santana, O.; Quinto, C. The NodL and NodJ proteins from Rhizobium and Bradyrhizobium strains are similar to capsular polysaccharide secretion proteins from gram-negative bacteria (1993), Mol. Microbiol., 8, 369-377.